Caption: GBA targeting tryptophan: Peripheral serotonin synthesis by enterochromaffin cells is stimulated by gut microbiota. 5-HT from the gut has various direct or indirect effects, such as gut motility and gut microbiota. This affects central serotoninergic pathways by moderating Trp and tryptamine availability. Gut microbiota affect the kynurenine pathway, which plays a critical role in inflammatory mechanisms and neuroendocrine functions. Dietary Trp can also be directly converted by the gut microbiota into AhR ligands and can help to perform many functions. Trp; tryptophan; Kyn, kynurenine; KynA, kynurenic acid; quinolinic acid; 3HANA, 3-hydroxyanthranilic acid; 3-HK, 3-hydroxykynurenine; 5-HTP, 5-hydroxytryptophan, 5-HT, 5-hydroxytryptamine; 5-HIAA, 5-hydroxyindole acetic acid; AhR, aryl hydrocarbon receptor; EC, enterochromaffin cells.
Paper: Neuroprotective Natural Products’ Regulatory Effects on Depression via Gut–Brain Axis Targeting Tryptophan. Humna Liaqat, et al. Nutrients. 2022 Aug;14(16):3270. PMC9413544, F2
Pathway figure: Neuroprotective Natural Products’ Regulatory Effects on Depression via Gut–Brain Axis Targeting Tryptophan
